Organism: Neomoorella thermoacetica (Clostridium thermoaceticum)

Member: Formate--tetrahydrofolate ligase, gene fhs, UniProt P21164, EC 6.3.4.3
  (6S)-5,6,7,8-tetrahydrofolate + formate + ATP = (6R)-10-formyltetrahydrofolate + ADP + phosphate [RHEA:20221]
  Evidence for the pathway: by sequence model

Pathway: tetrahydrofolate interconversion (one-carbon metabolism) in Neomoorella thermoacetica (Clostridium thermoaceticum).
